Candidate Homo sapiens genes, from OCR of the figure and alias matching: MFAP1

Caption: Most pathways of cellular FA metabolism require prior activation of the FA by thioesterification to CoA. The ACS isoform that participates in a specific pathway is frequently dependent upon the tissue, cell type, subcellular location, and FA chain length. In addition to the pathways illustrated, fatty acyl-CoAs can be degraded by thioesterases that cleave the FA:CoA bond, and by nudix hydrolases that cleave the pyrophosphate bond within the CoA moiety.
Paper: Peroxisomal acyl-CoA synthetases. Paul A. Watkins, et al. Biochim Biophys Acta. ;1822(9):1411-1420. PMC3382043, F1
Pathway figure: Peroxisomal acyl-CoA synthetases
